GPT2 (Homo sapiens): relations recorded in Recon X
Pathway Commons derived these pairs by rule from the database's reactions. Any PMIDs belong to those reactions, and may not test the pair.

GPT2 catalyses a step that follows the step catalysed by ABCD1 [PMID 9866202, 11863375, 14598172, 16489927]; ALDH1B1 [PMID 9866202, 10521434, 16489927]; ALDH2 [PMID 9866202, 10521434, 16489927]; ALDH3A2 [PMID 9866202, 10521434, 16489927]; ALDH7A1 [PMID 9866202, 10521434, 16489927]; ALDH9A1 [PMID 9866202, 10521434, 16489927]; APRT [PMID 6014, 20958, 4383524, 4391087, 7107625, 7107626 and 4 more]; ASNS [PMID 2564390, 2886907, 11863375]; BCAT1 [PMID 6933702, 9165094, 9866202, 11863375, 16489927]; CAD [PMID 19472, 6469715, 10347152, 11863375]; CNDP1 [PMID 4919261, 6993048, 11863375, 12473676, 20178671]; CNDP2 [PMID 4919261, 6993048, 11863375, 12473676, 20178671]; CTPS2 [PMID 10899599, 11863375, 16179339]; CYB5D1 [PMID 11863375, 18831974]; FASN [PMID 4424886, 4441366, 5099217, 8329439, 9866202, 10585886 and 5 more]; FTCD [PMID 11863375, 12815595]; GFPT1 [PMID 1460020, 10198162, 11842094, 11863375]; GFPT2 [PMID 1460020, 10198162, 11842094, 11863375]; GGCT [PMID 2570694, 11863375]; GMPS [PMID 8089153, 11863375]; GOT1 [PMID 2225456, 3346220, 6930651, 7113743, 7460273, 9866202 and 5 more]; GPT [PMID 9866202, 11863375, 16489927]; HACD1 [PMID 8602861, 8661012, 10395894, 10721716, 11863375, 15489334]; HACD2 [PMID 8602861, 8661012, 10395894, 10721716, 11863375, 15489334]; HIBCH [PMID 1968061, 11863375].
GPT2 catalyses a step that follows the step catalysed by HPRT1 [PMID 6014, 20958, 4383524, 4391087, 7107625, 7107626 and 4 more]; IDH1 [PMID 319948, 894284, 3003502, 4436326, 5114531, 9866202 and 4 more]; IDH2 [PMID 11969, 319948, 894284, 3003502, 4436326, 5114531 and 10 more]; KYAT1 [PMID 7883047, 8908429, 9866202, 10559215, 10756023, 11863375 and 4 more]; KYNU [PMID 9180257, 11863375]; LDHA [PMID 2440048, 11377399, 11863375, 15240094]; LDHAL6A [PMID 2440048, 11377399, 11863375, 15240094]; LDHAL6B [PMID 2440048, 11377399, 11863375, 15240094]; LDHB [PMID 2440048, 11377399, 11863375, 15240094]; LDHD [PMID 11863375, 11955284, 12127981]; ME1 [PMID 1993674, 11863375]; MPST [PMID 4828222, 11863375, 16107337]; NADSYN1 [PMID 11863375, 12547821]; NME1 [PMID 1296212, 1968061, 3003500, 3511062, 4762917, 4797019 and 6 more]; NME1-NME2 [PMID 1296212, 1968061, 3003500, 3511062, 4762917, 4797019 and 6 more]; NME2 [PMID 1296212, 1968061, 3003500, 3511062, 4762917, 4797019 and 6 more]; NME3 [PMID 1296212, 1968061, 3003500, 3511062, 4762917, 4797019 and 6 more]; NME4 [PMID 1296212, 1968061, 3003500, 3511062, 4762917, 4797019 and 6 more]; NME5 [PMID 1296212, 1968061, 3003500, 3511062, 4762917, 4797019 and 6 more]; NME6 [PMID 1296212, 1968061, 3003500, 3511062, 4762917, 4797019 and 6 more]; NME7 [PMID 1296212, 1968061, 3003500, 3511062, 4762917, 4797019 and 6 more]; OPLAH [PMID 9751079, 11863375, 21651516]; PKLR [PMID 1296212, 1968061, 3003500, 3126495, 3511062, 4762917 and 7 more]; PKM [PMID 1296212, 1854723, 1968061, 3003500, 3511062, 4762917 and 7 more]; PLPBP [PMID 11863375].
GPT2 catalyses a step that follows the step catalysed by PPAT [PMID 8106516, 8380692, 9108165, 11863375]; PSAT1 [PMID 9866202, 11863375, 12633500, 16489927]; SLC13A3 [PMID 9866202, 10099705, 10794676, 11863375, 16489927]; SLC16A3 [PMID 7835905, 8476015, 9425115, 9508842, 9649795, 9786900 and 5 more]; SLC16A7 [PMID 7835905, 8476015, 9425115, 9508842, 9649795, 9786900 and 6 more]; SLC1A1 [PMID 7914198, 11863375, 14530974]; SLC1A2 [PMID 7521911, 11863375, 14530974]; SLC1A4 [PMID 11824937, 11863375, 14502423, 14530974]; SLC1A5 [PMID 11863375, 14530974]; SLC1A6 [PMID 11863375, 14530974]; SLC1A7 [PMID 11863375, 14530974]; SLC25A11 [PMID 9866202, 11863375, 14598172, 16489927]; SLC25A12 [PMID 11863375, 14598172]; SLC25A13 [PMID 11863375, 14598172]; SLC25A18 [PMID 11863375, 14598172]; SLC25A20 [PMID 10823827, 11863375]; SLC25A21 [PMID 9866202, 11083877, 11863375, 16489927]; SLC25A22 [PMID 11863375, 14598172]; SLC36A1 [PMID 11390972, 11863375, 11959859, 12809675]; SLC38A1 [PMID 1348489, 7534987, 8954799, 10747860, 10891391, 10930503 and 8 more]; SLC38A2 [PMID 1348489, 7534987, 8954799, 10747860, 10891391, 10930503 and 8 more]; SLC38A3 [PMID 10823827, 11863375, 12845534]; SLC38A4 [PMID 1348489, 7534987, 8954799, 10747860, 10891391, 10930503 and 8 more]; SLC38A5 [PMID 10823827, 11863375, 12845534]; SLC3A2 [PMID 10734121, 10863037, 11546643, 11863375, 14770310, 18195088].
GPT2 catalyses a step that follows the step catalysed by SLC6A14 [PMID 1348489, 7534987, 8954799, 10747860, 10891391, 10930503 and 9 more]; SLC7A1 [PMID 1348489, 7534987, 8954799, 10747860, 10891391, 10930503 and 8 more]; SLC7A10 [PMID 10734121, 10863037, 11863375, 14770310]; SLC7A2 [PMID 1348489, 7534987, 8954799, 10747860, 10891391, 10930503 and 8 more]; SLC7A3 [PMID 1348489, 7534987, 8954799, 10747860, 10891391, 10930503 and 8 more]; SLC7A5 [PMID 11863375, 14770309, 14770310]; SLC7A6 [PMID 11546643, 11863375, 12739169, 14770309, 14770310, 18195088]; SLC7A7 [PMID 11546643, 11863375, 18195088]; SLC7A9 [PMID 9866202, 11863375, 12739169, 16489927]; TMEM54 [PMID 11863375]; UEVLD [PMID 2440048, 11377399, 11863375, 15240094].
GPT2 catalyses a step that precedes the step catalysed by ALDH1B1 [PMID 9866202, 10521434, 16489927]; ALDH2 [PMID 9866202, 10521434, 16489927]; ALDH3A2 [PMID 9866202, 10521434, 16489927]; ALDH7A1 [PMID 9866202, 10521434, 16489927]; ALDH9A1 [PMID 9866202, 10521434, 16489927]; APRT [PMID 6014, 20958, 4383524, 4391087, 7107625, 7107626 and 4 more]; BBOX1 [PMID 9753662, 9866202, 11863375, 16489927]; BCAT1 [PMID 6933702, 9165094, 9866202, 11863375, 16489927]; CAD [PMID 6469715, 10347152, 11863375]; CNDP1 [PMID 4919261, 6993048, 11863375, 12473676, 20178671]; CNDP2 [PMID 4919261, 6993048, 11863375, 12473676, 20178671]; FASN [PMID 4424886, 4441366, 5099217, 8329439, 9866202, 10585886 and 5 more]; FPGS [PMID 1409616, 8662720, 10777604, 11863375, 19360321]; GAD1 [PMID 1924293, 8088791, 10673368, 11863375]; GAD2 [PMID 1924293, 8088791, 10673368, 11863375]; GCLC [PMID 9675072, 11863375, 16608839]; GCLM [PMID 9675072, 11863375, 16608839]; GGT1 [PMID 11863375, 15469854]; GLUL [PMID 8551033, 9359847, 11863375, 19895308]; GOT1 [PMID 2225456, 3346220, 6930651, 7113743, 7460273, 9866202 and 5 more]; GPT [PMID 9866202, 11863375, 16489927]; HIBCH [PMID 1968061, 11863375]; HPRT1 [PMID 6014, 20958, 4383524, 4391087, 7107625, 7107626 and 4 more]; KYAT1 [PMID 8908429, 9866202, 10559215, 10756023, 11863375, 13357462 and 3 more]; LDHA [PMID 2440048, 11276087, 11377399, 11863375, 15240094].
GPT2 catalyses a step that precedes the step catalysed by LDHAL6A [PMID 2440048, 11377399, 11863375, 15240094]; LDHAL6B [PMID 2440048, 11377399, 11863375, 15240094, 15870898, 19360321 and 1 more]; LDHB [PMID 2440048, 11276087, 11377399, 11863375, 15240094]; LDHD [PMID 11863375, 11955284, 12127981]; LGSN [PMID 11863375]; NME1 [PMID 1296212, 1968061, 3003500, 3511062, 4762917, 4797019 and 6 more]; NME1-NME2 [PMID 1296212, 1968061, 3003500, 3511062, 4762917, 4797019 and 6 more]; NME2 [PMID 1296212, 1968061, 3003500, 3511062, 4762917, 4797019 and 6 more]; NME3 [PMID 1296212, 1968061, 3003500, 3511062, 4762917, 4797019 and 6 more]; NME4 [PMID 1296212, 1968061, 3003500, 3511062, 4762917, 4797019 and 6 more]; NME5 [PMID 1296212, 1968061, 3003500, 3511062, 4762917, 4797019 and 6 more]; NME6 [PMID 1296212, 1968061, 3003500, 3511062, 4762917, 4797019 and 6 more]; NME7 [PMID 1296212, 1968061, 3003500, 3511062, 4762917, 4797019 and 6 more]; PKLR [PMID 1296212, 1968061, 3003500, 3511062, 4762917, 4797019 and 6 more]; PKM [PMID 1296212, 1968061, 3003500, 3511062, 4762917, 4797019 and 6 more]; PLOD1 [PMID 9866202, 11863375, 16489927]; PLOD3 [PMID 9866202, 11863375, 16489927]; PLPBP [PMID 11863375]; PSAT1 [PMID 11863375, 12633500]; SLC13A3 [PMID 9866202, 10099705, 10794676, 11863375, 16489927]; SLC16A3 [PMID 7835905, 8476015, 9425115, 9508842, 9649795, 9786900 and 5 more]; SLC16A7 [PMID 7835905, 8476015, 9425115, 9508842, 9649795, 9786900 and 6 more]; SLC17A6 [PMID 11432869, 11863375, 12811560, 15383652]; SLC17A7 [PMID 11432869, 11863375, 12811560, 15383652]; SLC17A8 [PMID 11432869, 11863375, 12811560, 15383652].
GPT2 catalyses a step that precedes the step catalysed by SLC1A4 [PMID 11863375, 14530974]; SLC1A5 [PMID 11863375, 14530974]; SLC25A11 [PMID 9866202, 11863375, 14598172, 16489927]; SLC25A12 [PMID 11863375, 14598172]; SLC25A13 [PMID 11863375, 14598172]; SLC25A18 [PMID 11863375, 14598172]; SLC25A21 [PMID 9866202, 11083877, 11863375, 16489927]; SLC25A22 [PMID 11863375, 14598172]; SLC36A1 [PMID 11390972, 11863375, 11959859]; SLC38A3 [PMID 10823827, 11863375, 12845534]; SLC38A5 [PMID 10823827, 11863375, 12845534]; SLC3A1 [PMID 10958334, 11546643, 11863375, 18195088, 19184091]; SLC3A2 [PMID 7358676, 10734121, 10863037, 11863375, 14770310]; SLC7A10 [PMID 10734121, 10863037, 11863375, 14770310]; SLC7A11 [PMID 7358676, 11863375, 14770310]; SLC7A5 [PMID 11863375, 14770309, 14770310]; SLC7A6 [PMID 11863375, 12739169, 14770309, 14770310]; SLC7A9 [PMID 9866202, 10958334, 11546643, 11863375, 12739169, 16489927 and 2 more]; TMLHE [PMID 627563, 9866202, 11431483, 11802770, 11863375, 16489927]; UEVLD [PMID 2440048, 11377399, 11863375, 15240094].
GPT2 controls consumption of 2-oxoglutarate(2-) [PMID 9866202, 11863375, 16489927, 19360321]; L-alanine [PMID 11863375]; L-glutamate(1-) [PMID 11863375]; oxalatosuccinate(3-) [PMID 9866202, 16489927]; pyruvate [PMID 11863375].
GPT2 controls production of 2-oxoglutarate(2-) [PMID 9866202, 11863375, 16489927]; L-alanine [PMID 11863375]; L-glutamate(1-) [PMID 11863375, 19360321]; oxalatosuccinate(3-) [PMID 9866202, 16489927]; pyruvate [PMID 11863375, 19360321].